Organism: Bacillus subtilis 168
Source: SubtiWiki

Genes in order:
1. ykoX (BSU_13430): anionic lipid transporter
2. ykoY

Operon: ykoX to ykoY operon
